Reaction catalysed:
- 15,16-dihydrobiliverdin + oxidized 2[4Fe-4S]-[ferredoxin] = biliverdin IXalpha + reduced 2[4Fe-4S]-[ferredoxin] + 2 H(+)
Rhea reactions: 15,16-dihydrobiliverdin + oxidized 2[4Fe-4S]-[ferredoxin] = biliverdin IXalpha + reduced 2[4Fe-4S]-[ferredoxin] + 2 H(+) (RHEA:10168)

Swiss-Prot proteins (21 in 21 organisms):
- Gloeobacter violaceus (strain ATCC 29082 / PCC 7421): pebA (Q7NL66)
- Guillardia theta (strain CCMP2712) (Cryptophyte): PEBA (L1IR81)
- Microchaete diplosiphon (Fremyella diplosiphon): pebA (Q6UR88)
- Nostoc punctiforme (strain ATCC 29133 / PCC 73102): pebA (Q93TL6)
- Parasynechococcus marenigrum (strain WH8102): pebA (Q7U4P7)
- Prochlorococcus marinus (strain AS9601): pebA (A2BTH4)
- Prochlorococcus marinus (strain MIT 9211): pebA (A9BCT3)
- Prochlorococcus marinus (strain MIT 9215): pebA (A8G798)
- Prochlorococcus marinus (strain MIT 9301): pebA (A3PF83)
- Prochlorococcus marinus (strain MIT 9303): pebA (A2CBW8)
- Prochlorococcus marinus (strain MIT 9312): pebA (Q318E9)
- Prochlorococcus marinus (strain MIT 9313): pebA (Q7V586)
- Prochlorococcus marinus (strain MIT 9515): pebA (A2BYX6)
- Prochlorococcus marinus (strain NATL1A): pebA (A2C539)
- Prochlorococcus marinus (strain NATL2A): pebA (Q46IM0)
- Prochlorococcus marinus (strain SARG / CCMP1375 / SS120): pebA (Q9K4U6)
- Prochlorococcus marinus subsp. pastoris (strain CCMP1986 / NIES-2087 / MED4): pebA (Q93SN8)
- Synechococcus sp. (strain CC9605): pebA (Q3AMI3)
- Synechococcus sp. (strain CC9902): pebA (Q3AUU5)
- Synechococcus sp. (strain WH7803): pebA (A5GIZ3)
- Synechococcus sp. (strain WH8020): pebA (Q02189)

This is EC 1.3.7.2, 15,16-dihydrobiliverdin:ferredoxin oxidoreductase.
Class: Oxidoreductases (EC 1.-.-.-) > Acting on the CH-CH group of donors (EC 1.3.-.-) > With an iron-sulfur protein as acceptor (EC 1.3.7.-)
Comments:
- Catalyzes the two-electron reduction of biliverdin IXalpha at the C15 methine bridge.
- It has been proposed that this enzyme and EC 1.3.7.3 function as a dual enzyme complex in the conversion of biliverdin IXalpha into phycoerythrobilin.
